Type: protein
Organism: Homo sapiens

Curated causal relations that act on it:
AKT (protein family: AKT1, AKT2, AKT3) up-regulates [this protein] by phosphorylation.
  Evidence (PMID 22298955; Homo sapiens): Akt, a member of the ser-ine/threonine-specific protein kinase, was found to phosphorylate osx and [this protein]. akt interacts with and phosphorylates [this protein]. In addition, we provide evidences that akt kinase activity is important for akt to enhance the protein stability and transcriptional activity of [this protein].
  Evidence (PMID 21619873; Homo sapiens): Akt, a member of the ser-ine/threonine-specific protein kinase, was found to phosphorylate osx and [this protein]. akt interacts with and phosphorylates [this protein]. In addition, we provide evidences that akt kinase activity is important for akt to enhance the protein stability and transcriptional activity of [this protein].

AKT1 (RAC-alpha serine/threonine-protein kinase) up-regulates [this protein] by phosphorylation.
  Evidence (PMID 22298955; Homo sapiens): Akt, a member of the ser-ine/threonine-specific protein kinase, was found to phosphorylate osx and [this protein]. akt interacts with and phosphorylates [this protein]. In addition, we provide evidences that akt kinase activity is important for akt to enhance the protein stability and transcriptional activity of [this protein].
  Evidence (PMID 21619873; Homo sapiens): Akt, a member of the ser-ine/threonine-specific protein kinase, was found to phosphorylate osx and [this protein]. akt interacts with and phosphorylates [this protein]. In addition, we provide evidences that akt kinase activity is important for akt to enhance the protein stability and transcriptional activity of [this protein].

MAPK14 (Mitogen-activated protein kinase 14) up-regulates the activity of [this protein] by phosphorylation at Ser34 (MHHPSQEsPTLPESS).
  Evidence (PMID 18056716; Mus musculus): We show that [this protein] is a novel substrate for p38 MAPK in vitro and in vivo and that Ser-34 and Ser-217 are the sites phosphorylated by p38

SMAD1/4 (complex: SMAD4, SMAD1) up-regulates [this protein] by transcriptional regulation (indirect).
  Evidence (PMID 12815054; Mus musculus, C2C12 cell): Over-expression of Smad1 or Smad5, mediators of BMP-signaling, also induced [this protein] expression even in the absence of BMP-2 treatment concomitant with positive ALP staining

SMAD1/5/8/SMAD4 (complex: SMAD4, SMAD1/5/8) up-regulates [this protein] by transcriptional regulation (indirect).
  Evidence (PMID 12815054; Mus musculus, C2C12 cell): Over-expression of Smad1 or Smad5, mediators of BMP-signaling, also induced [this protein] expression even in the absence of BMP-2 treatment concomitant with positive ALP staining

SMAD5/SMAD4 (complex: SMAD4, SMAD5) up-regulates [this protein] by transcriptional regulation (indirect).
  Evidence (PMID 12815054; Mus musculus, C2C12 cell): Over-expression of Smad1 or Smad5, mediators of BMP-signaling, also induced [this protein] expression even in the absence of BMP-2 treatment concomitant with positive ALP staining

MSX1 (Homeobox protein MSX-1) down-regulates the activity of [this protein] by binding.
  Evidence (PMID 9111364; Mus musculus, NT2/D1 cell; 2): We demonstrate that dimerization by Msx and Dlx proteins is mediated through their homeodomains and that the residues required for this interaction correspond to those necessary for DNA binding. Unlike most other known examples of homeoprotein interactions, association of Msx and Dlx proteins does not promote cooperative DNA binding; instead, dimerization and DNA binding are mutually exclusive activities. Msx proteins act as transcriptional repressors and Dlx proteins act as activators, while in combination, Msx and Dlx proteins counteract each other's transcriptional activities.

MSX2 (Homeobox protein MSX-2) down-regulates the activity of [this protein] by binding.
  Evidence (PMID 9111364; Mus musculus, neuronal cell line; 2): We demonstrate that dimerization by Msx and Dlx proteins is mediated through their homeodomains and that the residues required for this interaction correspond to those necessary for DNA binding. Unlike most other known examples of homeoprotein interactions, association of Msx and Dlx proteins does not promote cooperative DNA binding; instead, dimerization and DNA binding are mutually exclusive activities. Msx proteins act as transcriptional repressors and Dlx proteins act as activators, while in combination, Msx and Dlx proteins counteract each other's transcriptional activities.

MECP2 (Methyl-CpG-binding protein 2) represses the expression of [this protein] by transcriptional regulation (indirect).
  Evidence (PMID 19195802; Mus musculus): Expression of [this protein] is controlled by MECP2, and defect in MECP2 induced an over-expression of [this protein] in lymphocytes as well as in the brain

POU5F1 (POU domain, class 5, transcription factor 1) represses the expression of [this protein] by transcriptional regulation (indirect).
  Evidence (PMID 17068183; Homo sapiens): To enhance our understanding of the molecular basis of this differentiation event in humans, we used a functional genomics approach involving RNA interference-mediated suppression of OCT4 function in a human ESC line and analysis of the resulting transcriptional profiles to identify OCT4-dependent genes in human cells. We detected altered expression of >1,000 genes, including targets regulated directly by OCT4 either positively (NANOG, SOX2, REX1, LEFTB, LEFTA/EBAF DPPA4, THY1, and TDGF1) or negatively (CDX2, EOMES, BMP4, TBX18, Brachyury [T], DKK1, HLX1, GATA6, ID2, and [this protein]), as well as targets for the OCT4-associated stem cell regulators SOX2 and NANOG.

TBX22 (T-box transcription factor TBX22) represses the expression of [this protein] by transcriptional regulation.
  Evidence (PMID 20033915; Gallus gallus, UMNSAH/DF-1 cell): the main function of TBX22 as shown in misexpression experiments is to decrease proliferation. We subsequently uncovered three targets of TBX22, [this protein], MSX2, and TBX22 itself. All are downregulated in the presence of viral-derived hTBX22.

Regulated entity: DLX5
Identifier: P56178
Protein name: Homeobox protein DLX-5